L-proline biosynthesis in Aeromonas hydrophila subsp. hydrophila (strain ATCC 7966 / DSM 30187 / BCRC 13018 / CCUG 14551 / JCM 1027 / KCTC 2358 / NCIMB 9240 / NCTC 8049)

Class: Amino-acid biosynthesis

Sub-pathway: L-glutamate 5-semialdehyde from L-glutamate
Step 2 of 2: Gamma-glutamyl phosphate reductase, gene proA (AHA_3420), UniProt A0KNQ8, EC 1.2.1.41
  L-glutamate 5-semialdehyde + phosphate + NADP(+) = L-glutamyl 5-phosphate + NADPH + H(+) [RHEA:19541]
  Location: Cytoplasm
  Evidence for the pathway: by sequence model
